NFATC4 (Homo sapiens): relations recorded in Comparative Toxicogenomics Database
This database curates links between chemicals and genes. Its gene-to-gene pairs are inferred by rule, often only because both genes are linked to the same chemical, so the cited papers may not show a direct effect.

NFATC4 changes the state of GPT [PMID 34192554]; HMGB1 [PMID 34474091]; IL1A [PMID 34474091].
NFATC4 controls expression of CDKN1A [PMID 34192554]; CDKN2A [PMID 34192554]; GAL [PMID 34192554]; H2AX [PMID 34192554]; HMGA1 [PMID 34192554]; PPARG [PMID 34192554]; PTGS2 [PMID 16809336, 21486220]; RIPK1 [PMID 34474091]; RIPK3 [PMID 34474091]; TERF1 [PMID 34192554]; TERT [PMID 34192554]; TNFSF10 [PMID 21603612].
NFATC4 has its expression controlled by IGF1R [PMID 23094148]; IGF2; NOG [PMID 27188386]; SIRT2 [PMID 34474091]; TGFB1 [PMID 30165855].
NFATC4 is affected by (S)-colchicine [PMID 17044076]; 17beta-estradiol [PMID 22574217, 23094148, 30165855, 31614463]; 20-HETE [PMID 16055480]; FR900359 [PMID 37730182]; Mercury [PMID 19937285]; N(alpha)-methyl-L-tryptophan [PMID 31054353]; N-methyl-4-phenylpyridinium [PMID 25234470]; Resveratrol [PMID 23557933]; Zinc deficiency [PMID 17044076]; acrylamide [PMID 32763439]; azoxystrobin [PMID 33512557]; benzo[a]pyrene [PMID 32234424]; cadmium dichloride [PMID 32512071]; cisplatin [PMID 27514524]; cyclosporin A [PMID 16055480]; cytochalasin D [PMID 17044076]; dorsomorphin [PMID 27188386]; entinostat [PMID 26272509, 27188386]; ethanol [PMID 34192554, 34474091]; fulvestrant [PMID 32415908]; gallic acid [PMID 34408198]; harmine [PMID 25751815]; lead(0) [PMID 25193092]; nickel atom [PMID 24768652, 25583101]; panobinostat [PMID 26272509, 27188386].
NFATC4 is affected by phenylephrine [PMID 16055480]; phenylmercury acetate [PMID 26272509, 27188386]; pterostilbene [PMID 34474091]; quercetin [PMID 27514524]; rotenone [PMID 33512557]; sodium arsenite [PMID 16809336, 29319823, 33939924]; tacrolimus hydrate [PMID 16055480]; trichostatin A [PMID 24935251, 26272509, 27188386]; valproic acid [PMID 21427059, 23179753, 24383497, 24935251, 25192806, 26272509 and 4 more]; vincaleukoblastine [PMID 17044076]; vorinostat [PMID 27188386].
NFATC4 is in a complex with CAPRIN1; SIRT2.